# rhaR regulon

Organism: Escherichia coli K-12 MG1655
Source: CoryneRegNet 7

Activated targets (2):
Operon starting at b3905
  - rhaS (b3905), DNA-binding transcriptional activator RhaS: site ATCTTGAAAAATCGACG and CGTCGAAAATTTAAGGT, experimental (RegulonDB)
  - rhaR (b3906), DNA-binding transcriptional activator RhaR: experimental (RegulonDB)

Regulator gene: b3906, DNA-binding transcriptional activator RhaR
